# Mercury(2+)
KEGG compound C00703
Also called: Hg2+; Mercuric ion

Properties
* Formula: Hg
* Exact mass: 201.9706
* Mol weight: 200.59

Reactions
* Hg + NADP+ + H+ <=> Mercury(2+) + NADPH (R02807, EC 1.16.1.1)
* Alkylmercury + H+ <=> Alkane + Mercury(2+) (R03529, EC 4.99.1.2)
* Methylmercury + H+ <=> Methane + Mercury(2+) (R09339, EC 4.99.1.2)

Cross-references
* CAS: 14302-87-5
* PubChem: 3970
* ChEBI: 16793
* PDB-CCD: HG[PDBj]
* J-GLOBAL: J2.730.414A
